MAP3K2 (mitogen-activated protein kinase kinase kinase 2)
Signalling relations curated in SPIKE. Organism: Homo sapiens.

Upstream: STK38 inhibits (-) MAP3K2 by physical interaction [Enomoto 2008, PMID 17906693]
Downstream: MAP3K2 activates (+) CHUK by phosphorylation [Zhao 1999, PMID 10085062]
Downstream: MAP3K2 activates (+) MAP2K4 by phosphorylation [Hammaker 2004, PMID 14734742]
Downstream: MAP3K2 activates (+) MAP2K7 by phosphorylation [Hammaker 2004, PMID 14734742]
Downstream: MAP3K2 activates (+) MAP2K5 by phosphorylation [Sun 2001, PMID 11073940]
Downstream: MAP3K2 activates (+) MKK4/7 by phosphorylation [Hammaker 2004, PMID 14734742]
Interacts with: PIBF1 (Y2H) [PMID 20936779]; SFN [PMID 15778465]; YWHAG [PMID 15324660]; YWHAB (Y2H) [PMID 15324660, 17145710]; SH2D2A [PMID 12070153]; MAP3K5 [PMID 12912994]; MAP3K3 (Y2H) [PMID 14743216, 17145710]